Increased biosynthesis of acetyl-CoA in the yeast Saccharomyces cerevisiae by overexpression of a deregulated pantothenate kinase gene and engineering of the coenzyme A biosynthetic pathway
Increased biosynthesis of acetyl-CoA in the yeast Saccharomyces cerevisiae by overexpression of a deregulated pantothenate kinase gene and engineering of the coenzyme A biosynthetic pathway. Judith Olzhausen, et al. Appl Microbiol Biotechnol. 2021;105(19):7321-7337. PMC8494682, F1

Biosynthesis of CoA in S. cerevisiae, metabolic pathways requiring acetyl-CoA and applications of acetyl-CoA in molecular biotechnology. Acetyl-CoA as a substrate of the glyoxylate cycle essential for utilization of C2-substrates (e.g., ethanol) is not shown. Abbreviations of cellular compartments: ER, endoplasmic reticulum; MIT, mitochondria; NUC, nucleus; PM, plasma membrane. Enzymes of CoA biosynthesis: PanS, pantothenate synthase; PanK, pantothenate kinase; PPCS, 4′-phosphopantothenoylcysteine synthetase; PPCDC, 4′-phosphopantothenoylcysteine decarboxylase; PPAT, 4′-phosphopantetheine adenylyltransferase; DPCK, dephospho-CoA kinase

Candidate Homo sapiens genes, from OCR of the figure and alias matching: PPCS, PPCDC, PPAT, NUS1, ERG
